Methylglyoxal degradation in Yersinia enterocolitica serotype O:8 / biotype 1B (strain NCTC 13174 / 8081)

Class: Secondary metabolite metabolism

Sub-pathway: (R)-lactate from methylglyoxal
Step 2 of 2: Hydroxyacylglutathione hydrolase, gene gloB (YE0919), UniProt A1JKA9, EC 3.1.2.6
  an S-(2-hydroxyacyl)glutathione + H2O = a 2-hydroxy carboxylate + glutathione + H(+) [RHEA:21864]
  Cofactors: Zn(2+)
  Evidence for the pathway: by sequence model
